Pathway figure: Pathways by which Mekk1 regulates p53 function
Paper: MAP/ERK Kinase Kinase 1 (MEKK1) Mediates Transcriptional Repression by Interacting with Polycystic Kidney Disease-1 (PKD1) Promoter-bound p53 Tumor Suppressor Protein. M. Rafiq Islam, et al. J Biol Chem. 2010 Dec 10;285(50):38818-38831. PMC2998141, F9

Caption: Pathways by which Mekk1 regulates p53 function. JNK-dependent pathways are shown on the left. JNK-independent pathways are shown on the right. Arrows show positive effects on p53 and/or p53 regulated genes (increased p53 protein or increased p53 transcriptional activation). The blocked arrow shows Mekk1 co-repression of p53 target genes. In the case of the PKD1 gene, this negative effect would down-regulate PKD1 expression, possibly causing PKD1 haploinsufficiency and cyst formation in response to stress pathway stimuli including TNFα.
